Pathway figure: Signaling Mechanism for Modulation by GLP-1 and Exendin-4 of GABA Receptors on Rat Retinal Ganglion Cells
Paper: Signaling Mechanism for Modulation by GLP-1 and Exendin-4 of GABA Receptors on Rat Retinal Ganglion Cells. Tao Zhang, et al. Neurosci Bull. 2022 Jun;38(6):622-636. PMC9206055, F8
Text mining of the figure suggests these Mus musculus genes: ac, gs, Gs, ci

Caption: Schematic showing the putative signaling pathway that mediates the suppression of GABA currents by exendin-4 in rat retinal GCs. By activating Gs-coupled GLP-1Rs, exendin-4 suppresses GABA currents via a distinct intracellular cAMP-PKA/IP3/Ca2+/CaM/CaMKII signaling pathway. Note that neither PI-PLC nor PC-PLC is involved in the effect. AC, adenylate cyclase; IP3R, IP3 receptor; CaM, calmodulin; CaMKII, calmodulin-dependent protein kinase II; RyR, ryanodine receptor; PI-PLC, phosphatidylinositol-phospholipase C; PC-PLC, phosphatidylcholine-phospholipase C.
